Calcineurin (CN)/nuclear factor of activated T cells (NFATs) signaling in astrocytes and bidirectional interactions with cytokines
Ca2+, Astrocyte Activation and Calcineurin/NFAT Signaling in Age-Related Neurodegenerative Diseases. Pradoldej Sompol, et al. Front Aging Neurosci. 2018;10:199. PMC6046440, F1

Calcineurin (CN)/nuclear factor of activated T cells (NFATs) signaling in astrocytes and bidirectional interactions with cytokines. Cytokines and other inflammatory factors lead to Ca2+ elevations in astrocytes. Ca2+ binds to calmodulin (CaM), which in turn, binds to and activates CN. CN dephosphorylates NFAT transcription factors, leading to nuclear translocation and induction of cytokine genes. CN activity can be inhibited using the commercially available immunosuppressants, tacrolimus and cyclosporine. Physical interactions between CN and NFATs can be blocked using peptide based reagents like VIVIT. Many cytokines that are induced by the CN/NFAT pathway can stimulate astrocytes in an autocrine or paracrine manner, triggering elevations in intracellular Ca2+, which can lead to further CN activation. Severe Ca2+ dysregulation can convert CN into a constitutively active proteolytic fragment (ΔCN) via calpain dependent proteolysis. Hyperactivation of CN/NFAT maintains chronic neuroinflammation (and astrocyte activation) through continued induction (i.e., a positive feedback loop) of pro-inflammatory cytokine genes.
